Noc2l: innate immunity interactions
Curated in InnateDB. Organism: Mus musculus.

Eed interacts with Noc2l (physical association). coimmunoprecipitation, stem cell, embryo, PMID 24457600; affinity chromatography technology, PMID 24457600